Reaction: menaquinol-9 + NADP(+) = beta-dihydromenaquinone-9 + NADPH
Not balanced or not checked.
Compounds:
- menaquinol-9 (MNXM12234; chebi:84541), C56H82O2, charge 0, SMILES CC(C)=CCC/C(C)=C/CC/C(C)=C/CC/C(C)=C/CC/C(C)=C/CC/C(C)=C/CC/C(C)=C/CC/C(C)=C/CC/C(C)=C/CC1=C(C)C(O)=C2C=CC=CC2=C1O
- NADP(+) (MNXM5; chebi:58349), C21H25N7O17P3, charge -3, SMILES NC(=O)C1=CC=C[N+]([C@@H]2O[C@H](COP(=O)([O-])OP(=O)([O-])OC[C@H]3O[C@@H](N4C=NC5=C4N=CN=C5N)[C@H](OP(=O)([O-])[O-])[C@@H]3O)[C@@H](O)[C@H]2O)=C1
- beta-dihydromenaquinone-9 (MNXM1370048; chebi:134607), C56H82O2, charge 0, SMILES CC(C)=CCC/C(C)=C/CC/C(C)=C/CC/C(C)=C/CC/C(C)=C/CC/C(C)=C/CC/C(C)=C/CCC(C)CCC/C(C)=C/CC1=C(C)C(=O)C2=C(C=CC=C2)C1=O
- NADPH (MNXM738702; chebi:57783), C21H26N7O17P3, charge -4, SMILES NC(=O)C1=CN([C@@H]2O[C@H](COP(=O)([O-])OP(=O)([O-])OC[C@H]3O[C@@H](N4C=NC5=C4N=CN=C5N)[C@H](OP(=O)([O-])[O-])[C@@H]3O)[C@@H](O)[C@H]2O)C=CC1

The same reaction in each source database:
- ModelSEED: NADPH + MK-9(H2 = NADP + H+ + MKH2-9

Names: quinone reductase; DT-diaphorase; NAD(P)H dehydrogenase; NAD(P)H dehydrogenase (quinone); NAD(P)H menadione reductase; NAD(P)H-quinone dehydrogenase; NAD(P)H-quinone oxidoreductase; NAD(P)H2 dehydrogenase (quinone); NAD(P)H: (quinone-acceptor)oxidoreductase; NAD(P)H: menadione oxidoreductase; NAD(P)H:(quinone-acceptor) oxidoreductase; NAD(P)H:quinone oxidoreductase; NADH-menadione reductase; NQO1; NQOR-RXN.c.metaexp.CPD-12126_CPD-9849_NADP_NADPH; QR1; dehydrogenase, reduced nicotinamide adenine dinucleotide (phosphate, quinone); diaphorase; flavoprotein NAD(P)H-quinone reductase; menadione oxidoreductase; menadione reductase; naphthoquinone reductase; p-benzoquinone reductase; phylloquinone reductase; reduced NAD(P)H dehydrogenase; reduced nicotinamide-adenine dinucleotide (phosphate) dehydrogenase; viologen accepting pyridine nucleotide oxidoreductase; vitamin K reductase; vitamin-K reductase; NQOR-RXN.d.metaexp.CPD-12126_CPD-9849_NADP_NADPH
EC numbers: 1.6.5.2 (NAD(P)H dehydrogenase (quinone))
Source identifiers: ModelSEED rxn36814, ModelSEED rxn36892
MetaNetX MNXR182054
